# The Leukotoxin Secretion Morphogenesis Protein C (MorC) Family (TC 9.B.22)

Transporter Classification Database family. Class 9: Incompletely Characterized Transport Systems; subclass 9.B: Putative transport proteins. 11 transport systems.

9.B.22.1.1  The Morphogenesis protein, MorC (Gallant et al., 2008).
  Example: Bacteria Proteobacteria MorC of Aggregatibacter actinomycetemcomitans (Q4JI69)

9.B.22.1.2  Inner membrane autotransporter assembly factor TamB (YtfN). Part of the translocation and assembly module (TAM) autotransporter assembly complex, which functions together with TamA and Omp85, both in the outer membrane (TC#1.B.33) to translocate autotransporters across the outer membrane (Selkrig et al. 2012). TamB has a signal-anchor linkage to the inner membrane, beta-helical structure, conserved domain architecture and a C-terminal region that mimics outer membrane protein beta-strands (Heinz et al. 2015). It may function in folding of the passe3nger domain while BamA-TamAB catalyze membrane β-domain insertion (M. Babu et al., manuscript in preparation).
  Example: Bacteria Proteobacteria TamB of E. coli
  Substrates: protein polypeptide chain

9.B.22.1.3  Uncharacterized protein of 1471 aas with a single N-terminal TMS.
  Example: Bacteria Proteobacteria UP of Acidovorax avenae

9.B.22.1.4  Uncharacterized protein of 1322 aas and 1 N-terminal TMS.
  Example: Bacteria Proteobacteria UP of Bdellovibrio bacteriovorus

9.B.22.1.5  TamB of 1578 aas. Functions with TamA (TC# 1.B.33.2.4).
  Example: Bacteria Proteobacteria TamB of Sagittula stellata
  Substrates: protein polypeptide chain

9.B.22.1.6  TamB homologue of 1369 aas
  Example: Bacteria Acidobacteria TamB of Koribacter versatilis
  Substrates: protein polypeptide chain

9.B.22.1.7  TamB homologue; DUF490 family member of 1726 aas
  Example: Bacteria Bacteroidetes TamB of Salinibacter ruber
  Substrates: protein polypeptide chain

9.B.22.1.8  Uncharacterized DUF490 domain containing protein of 1461 aas.
  Example: Bacteria Firmicutes DUF490 protein of Dialister invisus

9.B.22.1.9  TamB homologue of 1684 aas
  Example: Bacteria Armatimonadetes TamB of Chthonomonas calidirosea
  Substrates: protein polypeptide chain

9.B.22.2.1  The AsmA protein of 617aas with 1 N-terminal α-TMS and 20 predicted β-strands. Associates with the inner and the outer membrane, probably spanning the envelope. It influences OMP and LPS insertion, but it is not know if these effects are direct or indirect (Deng and Misra 1996). In Salmonella species, AsmA (Q8Z5G2) activates expression of the marRAB operon and attenuates virulence with poor epithelial invasion (Prieto et al. 2009).
  Example: Bacteria Proteobacteria AsmA of E. coli

9.B.22.2.2  AsmA of 618 aas with 1 N-terminal α-TMS and 23 predicted transmembrane β-strands, presumably in a β-barrel. Probably spans the inner and outer membranes. In Salmonella species, AsmA (Q8Z5G2) activates expression of the marRAB operon and attenuates virulence with poor epithelial invasion (Prieto et al. 2009).
  Example: Bacteria Proteobacteria AsmA of Salmonella typhi